Pathway figure: Ag processing and presentation pathways followed by CPP-Ag in dendritic cells
Paper: Mechanistic insights into the efficacy of cell penetrating peptide-based cancer vaccines. Morgan Grau, et al. Cell Mol Life Sci. 2018;75(16):2887-2896. PMC6061156, F1
Text mining of the figure suggests these Homo sapiens genes: CPP, CD4, CD80

Caption: Ag processing and presentation pathways followed by CPP-Ag in dendritic cells. CPP-Ag mainly enters into the cells via endocytosis, although minor direct penetration across the plasma membrane cannot be ruled out. In the latter situation, antigenic cargo follows the MHC-I direct presentation pathway. Cytosolic antigenic cargo is processed by the proteasome into small antigenic peptides. The transporter associated with antigen processing (TAP) transfers these peptides into the endoplasmic reticulum (ER) where they are loaded onto MHC-I molecules. These complexes are transported to the plasma membrane and deliver the first signal for CD8 T-cell activation through their highly specific interaction with the T-cell receptor (TCR) of cognate CD8 T cells. Endocytosed CPP-Ag can be directed to different pathways. The MHC-I cross presentation pathway is reached by the antigenic cargo after its escape from the endosome due to the intrinsic properties of CPPs. Alternatively, the antigenic cargo can be degraded into small antigenic peptides in the endosome. As MHC-I molecules can be expressed in late endosomes (see Ref. []), some of these antigenic peptides can be loaded on these molecules, through the MHC-I cross presentation vacuolar pathway. Antigenic peptides also reach the MIIC compartment where they are loaded on MHC-II molecules that are then transported to the plasma membrane. These complexes deliver the first signal for CD4 T-cell activation through their highly specific interaction with the TCR of cognate CD4 T cells. The role of adjuvant is also depicted. It triggers pattern recognition receptors (PRR), leading to the activation and maturation of dendritic cells. In particular, adjuvant increases the MHC-I cross presentation activity of dendritic cells and also induce the expression of costimulatory molecules that are essential for T-cell activation through the delivery of costimulatory signals. Templates from Servier Medical Art image bank were used to draw this figure
